CTPS2 (Homo sapiens): relations recorded in Comparative Toxicogenomics Database
This database curates links between chemicals and genes. Its gene-to-gene pairs are inferred by rule, often only because both genes are linked to the same chemical, so the cited papers may not show a direct effect.

CTPS2 has its expression controlled by NOG [PMID 27188386].
CTPS2 is affected by (-)-epigallocatechin 3-gallate [PMID 22079256]; 1-chloro-2,4-dinitrobenzene; 17beta-estradiol [PMID 20823114]; 2-methylcholine [PMID 21179406]; Aflatoxin B2 alpha [PMID 30157460]; Arsenic Trioxide [PMID 25555879]; Copper [PMID 20971185]; FR900359 [PMID 37730182]; L-ascorbic acid [PMID 25555879]; N(alpha)-methyl-L-tryptophan [PMID 31054353]; Resveratrol [PMID 23557933]; S-(1,2-dichlorovinyl)-L-cysteine [PMID 35811015]; aflatoxin B1 [PMID 30157460]; all-trans-retinoic acid [PMID 33167477]; aristolochic acid A [PMID 33212167]; atrazine [PMID 22378314]; benzo[a]pyrene [PMID 20106945, 21632981, 27901495, 30157460, 32717239]; benzo[e]pyrene [PMID 30157460]; bisphenol A [PMID 20678512, 25181051]; bucladesine [PMID 20823114]; cadmium dichloride [PMID 24527689]; caffeine [PMID 35688186]; carbamazepine [PMID 24752500]; copper(II) sulfate [PMID 19549813]; coumarin [PMID 35688186].
CTPS2 is affected by cyclosporin A [PMID 20106945]; diclofenac [PMID 24752500]; dorsomorphin [PMID 27188386]; fulvestrant [PMID 31601247]; ivermectin [PMID 32959892]; lipopolysaccharide [PMID 35811015]; medroxyprogesterone acetate [PMID 20823114]; methapyrilene [PMID 30157460]; methylmercury chloride [PMID 28001369]; nickel atom [PMID 24768652, 25583101]; paracetamol [PMID 29067470, 33387578]; perfluorohexanesulfonic acid [PMID 25812627]; perfluorononanoic acid [PMID 25812627]; perfluorooctane-1-sulfonic acid [PMID 25812627]; perfluorooctanoic acid [PMID 25812627]; potassium chromate [PMID 22079256]; trichostatin A [PMID 26272509, 27188386]; urethane [PMID 28818685]; valproic acid [PMID 23179753, 24383497, 24935251, 25192806, 25979313, 26272509 and 3 more].